# hsa-miR-381-5p

Organism: Homo sapiens
Source: miRTarBase
Content: experimentally tested microRNA to target interactions; genes are those of the organism named

Repressed targets with strong evidence (2):
- HES1 (hes family bHLH transcription factor 1): Luciferase reporter assay, qRT-PCR, Western blot; PMID 26431046
- NEFL (neurofilament light chain): Immunoblot, Luciferase reporter assay, qRT-PCR, Western blot; PMID 25605243

Weak evidence from HITS-CLIP, PMID 23313552 (1):
- CTPS1 (CTP synthase 1)

Weak evidence from HITS-CLIP, PMID 23824327 (4):
ABI2, ARSK, IFNAR2, SPINDOC

Weak evidence from PAR-CLIP, PMID 21572407 (2):
PEX11B, RALGAPB

Weak evidence from PAR-CLIP, PMID 22012620 (1):
POLR2E

Weak evidence from PAR-CLIP, PMID 23446348 (1):
- CEP19 (centrosomal protein 19)

Weak evidence from PAR-CLIP, PMID 23592263 (7):
- IFNAR1 (interferon alpha and beta receptor subunit 1)
- YWHAZ (tyrosine 3-monooxygenase/tryptophan 5-monooxygenase activation protein zeta)
- SLC36A1 (solute carrier family 36 member 1)
- NANOS1 (nanos C2HC-type zinc finger 1)
- ZNF607 (zinc finger protein 607)
- CABLES1 (Cdk5 and Abl enzyme substrate 1)
- DAZAP2 (DAZ associated protein 2)

Weak evidence from PAR-CLIP, PMID 26701625 (2):
- N4BP1 (NEDD4 binding protein 1)
- SCML2 (Scm polycomb group protein like 2)

Weak evidence from PAR-CLIP, PMID 27292025 (4):
- CEP97 (centrosomal protein 97)
- KDM6B (lysine demethylase 6B)
- MIDN (midnolin)
- VAMP3 (vesicle associated membrane protein 3)
